EC 2.1.1.349: toxoflavin synthase

Reaction catalysed:
- 1,6-didemethyltoxoflavin + S-adenosyl-L-methionine = reumycin + S-adenosyl-L-homocysteine + H(+)
- reumycin + S-adenosyl-L-methionine = toxoflavin + S-adenosyl-L-homocysteine + H(+)
Comments:
- The enzyme is a dual-specificity methyltransferase that catalyzes the last two steps of toxoflavin biosynthesis.
- Toxoflavin is a major virulence factor of several bacterial crop pathogens.
Class: Transferases (EC 2.-.-.-) > Transferring one-carbon groups (EC 2.1.-.-) > Methyltransferases (EC 2.1.1.-)
Rhea reactions: 1,6-didemethyltoxoflavin + S-adenosyl-L-methionine = reumycin + S-adenosyl-L-homocysteine + H(+) (RHEA:56848); reumycin + S-adenosyl-L-methionine = toxoflavin + S-adenosyl-L-homocysteine + H(+) (RHEA:56852)
